EC 2.5.1.30: heptaprenyl diphosphate synthase

Reaction catalysed:
- 4 isopentenyl diphosphate + (2E,6E)-farnesyl diphosphate = all-trans-heptaprenyl diphosphate + 4 diphosphate
Other names: all-trans-heptaprenyl-diphosphate synthase; HepPP synthase; heptaprenyl pyrophosphate synthetase; trans-hexaprenyltranstransferase
Comments:
- This enzyme catalyzes the condensation reactions resulting in the formation of all-trans-heptaprenyl diphosphate, the isoprenoid side chain of ubiquinone-7 and menaquinone-7.
- The enzyme adds four isopentenyl diphosphate molecules sequentially to farnesyl diphosphate with trans stereochemistry.
Class: Transferases (EC 2.-.-.-) > Transferring alkyl or aryl groups, other than methyl groups (EC 2.5.-.-) > Transferring alkyl or aryl groups, other than methyl groups (EC 2.5.1.-)
Rhea reactions: 4 isopentenyl diphosphate + (2E,6E)-farnesyl diphosphate = all-trans-heptaprenyl diphosphate + 4 diphosphate (RHEA:27794)
Cofactors recorded on its proteins: Mg(2+) (2)

Swiss-Prot proteins (4 in 2 organisms):
- Bacillus subtilis (strain 168): hepS (P31112), hepT (P31114)
- Geobacillus stearothermophilus (Bacillus stearothermophilus): hepS (P55784), hepT (P55785)
